RPL34: pathway-derived functional interactions
Reactome functional interaction network. Organism: Homo sapiens.

- RPL34 acts on [catalysis, same complex, shared input] EEF1A1.
- RPL34 acts on [catalysis] EIF2S1, EIF2S2, EIF2S3.
- RPL34 acts on and is acted on by [catalysis, same complex, shared input] FAU, RPL10, RPL10A, RPL11, RPL12, RPL13, RPL13A, RPL14, RPL15, RPL17, RPL18, RPL18A, RPL19, RPL21, RPL22, RPL23, RPL23A, RPL24, RPL26, RPL27, RPL27A, RPL28, RPL29, RPL3, RPL30, RPL31, RPL32, RPL35, RPL35A, RPL36, RPL36A, RPL37, RPL37A, RPL38, RPL39, RPL4, RPL41, RPL5, RPL6, RPL7, RPL7A, RPL8, RPL9, RPLP0, RPLP1, RPLP2, RPS10, RPS11, RPS12, RPS13, RPS14, RPS15, RPS15A, RPS16, RPS17, RPS18, RPS19, RPS2, RPS20, RPS21, RPS23, RPS24, RPS25, RPS26, RPS27, RPS27A, RPS28, RPS29, RPS3, RPS3A, RPS4X, RPS4Y1, RPS5, RPS6, RPS7, RPS8, RPS9, RPSA, UBA52.
- RPL34 is acted on by [activation] DNAJC3, GRSF1.
- RPL34 is acted on by [catalysis, same complex, shared input] SECISBP2.
- RPL34 is acted on by [catalysis] SEC11A, SEC11C, SPCS1, SPCS2, SPCS3.
- RPL34 is functionally linked, without direction, to [same complex, shared input] CASC3, DDOST, EEFSEC, EIF4A3, EIF4G1, EIF5B, ETF1, GSPT1, GSPT2, IMPACT, MAGOH, MAGOHB, NCBP1, NCBP2, PABPC1, PPP2CA, PPP2R1A, PPP2R2A, RBM8A, RNPS1, RPN1, RPN2, SEC61B, SEC61G, SMG1, SMG5, SMG6, SMG7, SMG8, SMG9, SRP14, SRP19, SRP54, SRP68, SRP72, SRP9, SRPRA, SRPRB, SSR1, SSR2, SSR3, SSR4, TRAM1, UPF1, UPF2, UPF3A, UPF3B.
- RPL34 is functionally linked, without direction, to [same complex] EIF2AK4, GCN1.
- RPL34 is functionally linked, without direction, to [shared input] DCP1A, EEF2, EIF1AX, PNRC2.